Data on one enzyme class from the literature (BRENDA) (part 1 of 10)
Reaction: acyl-CoA + 1,2-diacyl-sn-glycerol = CoA + triacylglycerol

Kawasaki, T.; Snyder, F. Synthesis of a novel acetylated neutral lipid related to platelet-activating factor by acyl-CoA:1-O-alkyl-2-acetyl-sn-glycerol acyltransferase in HL-60 cells [published erratum appears in J Biol Chem 1988 Jul 25;263(21):10539] (1988), J. Biol. Chem., 263, 2593-2596.
Organisms: Homo sapiens
Substrates and products: acyl-CoA + 1,2-diacylglycerol -> CoA + triacylglycerol; linoleoyl-CoA + 1,2-diacylglycerol -> CoA + 1,2-diacyl-3-linoleoylglycerol; myristoyl-CoA + 1,2-diacylglycerol -> CoA + 1,2-diacyl-3-myristoylglycerol
Metals and ions: Mg2+ (1.4fold stimulation)
Inhibitors (-): 1-O-Hexadecyl-2-oleoyl-sn-glycerol (competitive); DTT (above 2 mM); MgCl2 (20 mM)
Ki: 0.032 mM for 1-O-Hexadecyl-2-oleoyl-sn-glycerol
Localisation: microsome
Source tissue: HL-60 cell (leukemia, HL-60 cell line)
pH optimum: 6.1 (broad)
Temperature optimum: assay at various temperatures from 24°C to 40°C
Thermal stability: 25 °C (labile above, gradual inactivation); 40 °C (20% loss of activity after 15 min); 50 °C (t1/2: 15 min); 65 °C (inactivation after 15 min)
Storage: -20°C, 30 days, microsomal preparation

Bell, R.M.; Coleman, R.A. Enzymes of triacylglycerol formation in mammals (1983), The Enzymes, 3rd Ed. (Boyer, P. D. , ed. ), 16, 87-111.
Organisms: Rattus norvegicus
Natural substrates and products: acyl-CoA + 1,2-diacylglycerol -> CoA + triacylglycerol (last reaction in triacylglycerol synthesis)
Localisation: microsome (active site on cytoplasmic surface)
Source tissue: adipocyte; intestinal mucosa; liver; mammary gland; distribution, overview

Manganaro, F.; Kuksis, A. Rapid isolation of a triacylglycerol synthetase complex from rat intestinal mucosa (1985), Can. J. Biochem. Cell Biol., 63, 107-114.
Organisms: Rattus norvegicus
Localisation: microsome
Source tissue: intestinal mucosa (villus cells)
Molecular weight: MW 350000-370000, triacylglycerol synthetase complex, gel filtration
Storage: -20°C, t1/2: 2 weeks in the presence of PMSF
Purification: solubilized, as part of triacyl synthetase complex

Martin, B.A.; Wilson, R.F. Properties of diacylglycerol acyltransferase from spinach leaves (1983), Lipids, 18, 1-6.
Organisms: Spinacia oleracea
Substrates and products: acyl-CoA + 1,2-diacylglycerol -> CoA + triacylglycerol; acyl-CoA + 1,2-dioleoylglycerol -> CoA + 3-acyl-1,2-dioleoylglycerol; acyl-CoA + 1,2-dipalmitin -> CoA + 3-acyl-1,2-dipalmitoylglycerol (no acceptor); linoleoyl-CoA + 1,2-dioleoyl-sn-glycerol -> CoA + 3-linoleoyl-1,2-dioleoylglycerol (i.e. diolein); oleoyl-CoA + 1,2-dioleoyl-sn-glycerol -> CoA + trioleoylglycerol; palmitoyl-CoA + 1,2-dioleoyl-sn-glycerol -> CoA + 1,2-dioleoyl-3-palmitoylglycerol (i.e. diolein); stearoyl-CoA + 1,2-dioleoyl-sn-glycerol -> CoA + 1,2-dioleoyl-3-stearoylglycerol (i.e. diolein)
Metals and ions: Ca2+ (activation, to some extent); Co2+ (activation to some extent); Mg2+ (2fold stimulation at 20 mM); Mn2+ (2fold stimulation at 20 mM)
Source tissue: leaf
pH optimum: 8
Purification: partial

Weiss, S.B.; Kennedy, E.P.; Kiyasu, J.Y. The enzymatic synthesis of triglycerides (1960), J. Biol. Chem., 235, 40-44.
Organisms: Gallus gallus
Substrates and products: acyl-CoA + 1,2-diacylglycerol -> CoA + triacylglycerol; acyl-CoA + glycerol -> CoA + acylglycerol; acyl-CoA + sn-2-monoolein -> CoA + ?; palmitoyl-CoA + 1,2-diacylglycerol -> CoA + 1,2-diacyl-3-palmitoylglycerol
Metals and ions: Mg2+ (stimulation but no absolute requirement); Mn2+ (stimulation but no absolute requirement)
Inhibitors (-): no inhibition by Ca2+; NaF
Localisation: microsome; mitochondrion
Source tissue: liver
pH optimum: 7-9 (broad)
Temperature optimum: assay at various temperatures from 24°C to 40°C

Coleman, R.A. Diacylglycerol acyltransferase and monoacylglycerol acyltransferase from liver and intestine (1992), Methods Enzymol., 209, 98-104.
Organisms: Rattus norvegicus
Natural substrates and products: acyl-CoA + 1,2-diacylglycerol -> CoA + triacylglycerol (last reaction in triacylglycerol synthesis)
Substrates and products: acyl-CoA + 1,2-diacylglycerol -> CoA + triacylglycerol (saturated fatty acyl-CoAs from C-8 to C-12); acyl-CoA + 1,2-diacylglycerol -> CoA + triacylglycerol (2,3-diacylglycerol is acylated at 20% the rate of 1,2-isomer); palmitoyl-CoA + 1,2-diacylglycerol -> CoA + 1,2-diacyl-3-palmitoylglycerol
Specific activity: specific activity in the nanomolar range in microsomal preparations, varies considerably between different tissues
Localisation: microsome (intrinsic membrane protein); microsome (active site on cytoplasmic surface)
Source tissue: adipocyte (isolated from parametrial adipose); intestinal mucosa (high activity); liver; mammary gland (high activity)
Temperature optimum: assay at various temperatures from 24°C to 40°C; 25 °C (assay at)
Purification: partial

Coleman, R.A.; Bell, R.M. Triacylglycerol synthesis in isolated fat cells. Studies on the microsomal diacylglycerol acyltransferase activity using ethanol-dispersed diacylglycerols (1976), J. Biol. Chem., 251, 4537-4543.
Organisms: Rattus norvegicus
Natural substrates and products: acyl-CoA + 1,2-diacylglycerol -> CoA + triacylglycerol (last reaction in triacylglycerol synthesis)
Substrates and products: acyl-CoA + 1,2-diacylglycerol -> CoA + triacylglycerol; acyl-CoA + 1,2-dioleoylglycerol -> CoA + 3-acyl-1,2-dioleoylglycerol; arachidonoyl-CoA + 1,2-diacylglycerol -> CoA + 3-arachidonoyl-1,2-diacylglycerol; decanoyl-CoA + 1,2-diacylglycerol -> CoA + 1,2-diacyl-3-decanoylglycerol (saturated fatty acyl-CoAs from C-8 to C-18 with decanoyl-CoA as the best); linoleoyl-CoA + 1,2-diacylglycerol -> CoA + 1,2-diacyl-3-linoleoylglycerol (poor donor); oleoyl-CoA + 1,2-dioleoyl-sn-glycerol -> CoA + trioleoylglycerol (i.e. diolein, at 34% the rate of the acylation with stearoyl-CoA); palmitoyl-CoA + 1,2-diacylglycerol -> CoA + 1,2-diacyl-3-palmitoylglycerol; palmitoyl-CoA + didecanoylglycerol -> CoA + 1,2-didecanoyl-3-palmitoylglycerol (i.e. dicaprin); palmitoyl-CoA + dihexanoylglycerol -> CoA + dihexanoyl-palmitoylglycerol (i.e. dicaproin); stearoyl-CoA + 1,2-dioleoyl-sn-glycerol -> CoA + 1,2-dioleoyl-3-stearoylglycerol
Metals and ions: Mg2+ (omission results in 50% activity); Mg2+ (2-10 mM)
Activators (+): bovine serum albumin (activation, 1.0-1.5 mg/ml); ethanol (highest activity when diacylglycerol is in ethanol)
Inhibitors (-): 1,2-diacyl-sn-glycerol (dicaprin, dimyristin, dipalmitin, high concentration); 1-Hexanol; 2-butanol; acyl-CoA (C-10-CoA to C-16-CoA, high concentration); dioxane; Gum arabic; MnCl2 (2 mM); Tween 20
Localisation: microsome; subcellular distribution
Source tissue: adipocyte; intestinal mucosa; liver; distribution, overview
pH optimum: 7.5-8
Temperature optimum: assay at various temperatures from 24°C to 40°C; 23 °C (assay at)
Thermal stability: 23 °C (at least 15 min stable); 28 °C (stable below, about 30% loss of activity after 15 min); 37 °C (t1/2: 5 min); 42 °C (t1/2: 1.5 min); 48 °C (t1/2: 1 min)
Storage: -15°C, several months, microsomal preparation

Yamashita, S.; Hosaka, K.; Miki, Y.; Numa, S. Glycerolipid acyltransferases from rat liver: 1-acylglycerophosphate acyltransferase, 1-acylglycerophosphorylcholine acyltransferase, and diacylglycerol acyltransferase (1981), Methods Enzymol., 71, 528-536.
Organisms: Rattus norvegicus
Substrates and products: acyl-CoA + 1,2-diacylglycerol -> CoA + triacylglycerol (acyl-donors: broad specificity, saturated, mono-, di- and tetraenoic thioesters)
Specific activity: 0.0089 µmol/min/mg
Localisation: microsome
Source tissue: liver
Temperature optimum: assay at various temperatures from 24°C to 40°C; 27 °C (assay at)
Purification: partial

Marshall, M.O.; Knudsen, J. Specificity of diacylglycerol acyltransferase from bovine mammary gland, liver and adipose tissue towards acyl-CoA esters (1979), Eur. J. Biochem., 94, 93-98.
Organisms: Bos taurus, Capra hircus, Oryctolagus cuniculus, Rattus norvegicus
Substrates and products: acyl-CoA + 1,2-diacylglycerol -> CoA + triacylglycerol [Rattus norvegicus]; acyl-CoA + 1,2-diacylglycerol -> CoA + triacylglycerol (saturated fatty acyl-CoAs from C-4 to C-18) [Bos taurus]; butyryl-CoA + 1,2-diacylglycerol -> CoA + 1,2-diacyl-3-butyrylglycerol [Rattus norvegicus, Bos taurus, Oryctolagus cuniculus, Capra hircus]; hexanoyl-CoA + 1,2-dipalmitoyl glycerol <=> coenzyme A + 1,2-dipalmitoyl-3-hexanoyl glycerol [Bos taurus]; palmitoyl-CoA + 1,2-diacylglycerol -> CoA + 1,2-diacyl-3-palmitoylglycerol [Rattus norvegicus, Bos taurus]
KM: 0.0057-0.0068 mM for hexanoyl-CoA [Bos taurus]; 0.016-0.025 mM for butyryl-CoA [Bos taurus]
Localisation: microsome [Rattus norvegicus, Bos taurus, Oryctolagus cuniculus, Capra hircus]
Source tissue: adipocyte [Rattus norvegicus, Bos taurus]; liver [Rattus norvegicus, Bos taurus, Oryctolagus cuniculus, Capra hircus]; mammary gland [Rattus norvegicus, Bos taurus, Oryctolagus cuniculus, Capra hircus]
Temperature optimum: assay at various temperatures from 24°C to 40°C [Rattus norvegicus, Bos taurus, Oryctolagus cuniculus, Capra hircus]

Cao, Y.Z.; Huang, A.H.C. Diacylglycerol acyltransferase in maturing oil seeds of maize and other species (1986), Plant Physiol., 82, 813-820.
Organisms: Brassica napus, Cuphea carthagenensis, Zea mays, Zea mays Mo17
Substrates and products: acyl-CoA + 1,2-diacylglycerol -> CoA + triacylglycerol [Zea mays, Brassica napus, Zea mays Mo17]; erucoyl-CoA + 1,2-diacylglycerol -> CoA + 1,2-diacyl-3-erucoylglycerol [Zea mays, Brassica napus, Cuphea carthagenensis, Zea mays Mo17]; lauroyl-CoA + 1,2-diacylglycerol -> CoA + 1,2-diacyl-3-lauroylglycerol [Zea mays, Brassica napus, Cuphea carthagenensis, Zea mays Mo17]; oleoyl-CoA + 1,2-diacylglycerol -> CoA + 1,2-diacyl-3-oleoylglycerol [Zea mays, Brassica napus, Cuphea carthagenensis, Zea mays Mo17]
Source tissue: cotyledon [Brassica napus, Cuphea carthagenensis]; scutellum [Zea mays]; seed (maturating) [Zea mays, Brassica napus, Cuphea carthagenensis]
Temperature optimum: assay at various temperatures from 24°C to 40°C [Zea mays, Brassica napus, Cuphea carthagenensis]

Rodriguez, M.A.; Dias, C.; Lau, T.E. Reversible ATP-dependent inactivation of adipose diacylglycerol acyltransferase (1992), Lipids, 27, 577-581.
Organisms: Rattus norvegicus, Rattus norvegicus Sprague-Dawley
Substrates and products: oleoyl-CoA + 1,2-dioleoyl-sn-glycerol -> CoA + trioleoylglycerol [Rattus norvegicus, Rattus norvegicus Sprague-Dawley]
Inhibitors (-): ATP (ATP-dependent activity reduces activity in vitro by 30-40%) [Rattus norvegicus]
Specific activity: 0.0012 µmol/min/mg [Rattus norvegicus]; 0.0073 µmol/min/mg (after stimulation with cytosolic fraction) [Rattus norvegicus]
Localisation: microsome [Rattus norvegicus]
Source tissue: adipocyte [Rattus norvegicus]; adipose tissue [Rattus norvegicus]; epididymis [Rattus norvegicus]; liver [Rattus norvegicus]
Temperature optimum: assay at various temperatures from 24°C to 40°C [Rattus norvegicus]
Purification: partial [Rattus norvegicus]

Parthasarathy, S.; Murari, R.; Crilly, K.S.; Baumann, W.J. Modulation of diacylglycerol acyltransferase by lysophosphatidylcholine and related monochain phospholipids (1981), Biochim. Biophys. Acta, 664, 249-254.
Organisms: Rattus norvegicus, Rattus norvegicus Sprague-Dawley
Substrates and products: acyl-CoA + 1,2-diacylglycerol -> CoA + triacylglycerol [Rattus norvegicus, Rattus norvegicus Sprague-Dawley]
Activators (+): 1-acyl-sn-glycero-3-phosphocholine (activation, at low concentrations, inhibition above 0.2 mM) [Rattus norvegicus]; 1-acyl-sn-glycero-3-phosphoethanolamine (activation, to a lesser extent) [Rattus norvegicus]; 1-O-Hexadecylpropanediol-3-phosphocholine (activation, low concentration, inhibitory at high concentration) [Rattus norvegicus]; lysophosphatidylcholine (activation at low concentrations, optimum at 0.075 mM, inhibitory above 0.2 mM) [Rattus norvegicus]
Inhibitors (-): 1-acyl-sn-glycero-3-phosphocholine (activation, at low concentrations, inhibition above 0.2 mM) [Rattus norvegicus]; 1-O-Hexadecylpropanediol-3-phosphocholine (activation, low concentration, inhibitory at high concentration) [Rattus norvegicus]; lysophosphatidylcholine (activation at low concentrations, optimum at 0.075 mM, inhibitory above 0.2 mM) [Rattus norvegicus]; sodium taurocholate [Rattus norvegicus]
Localisation: microsome [Rattus norvegicus]
Source tissue: liver [Rattus norvegicus]
Temperature optimum: assay at various temperatures from 24°C to 40°C [Rattus norvegicus]

Polokoff, M.A.; Bell, R.M. Solubilization, partial purification and characterization of rat liver microsomal diacylglycerol acyltransferase (1980), Biochim. Biophys. Acta, 618, 129-142.
Organisms: Rattus norvegicus
Substrates and products: palmitoyl-CoA + 1,2-dioleoyl-sn-glycerol -> CoA + 1,2-dioleoyl-3-palmitoylglycerol
Metals and ions: Mg2+ (strongly dependent)
Activators (+): phosphocholine (from soy bean, activation); Phospholipid (microsomal)
Inhibitors (-): cholate (not up to 4 mM); palmitoyl-CoA (high concentration); Triton X-100 (above 0.05 mM)
Specific activity: 0.0024-0.038 µmol/min/mg
Localisation: microsome
Source tissue: liver
Stability: MgCl2 accelerates loss of activity during storage at 4°C, dilution increases stability, cholate-solubilized activity is more stable than deoxycholate-solubilized activity
Storage: -80°C, at least 24 h, deoxycholate solubilized enzyme; -80°C, undiluted, several weeks, cholate solubilized enzyme; 4°C, 20-30% loss of activity after 24 h, cholate solubilized enzyme, dilution restores activity; 4°C, about 65-85% loss of activity after 24 h, deoxycholate solubilized enzyme, partially restorable by dialysis against buffer lacking detergent; 4°C, inactivation after 24 h in the presence of 8 mM MgCl2, deoxycholate solubilized enzyme
Purification: partial; with Triton X-100, deoxycholate or cholate

Grigor, M.R.; Bell, R.M. Separate monoacylglycerol and diacylglycerol acyltransferases function in intestinal triacylglycerol synthesis (1982), Biochim. Biophys. Acta, 712, 464-472.
Organisms: Rattus norvegicus
Substrates and products: acyl-CoA + 1,2-diacylglycerol -> CoA + triacylglycerol (endogenously and exogenously synthesized diacylglycerol); acyl-CoA + sn-1,2-diolein -> CoA + acyl-sn-1,2-diolein; acyl-CoA + sn-2-monoolein -> CoA + ?; palmitoyl-CoA + 1,2-diacylglycerol -> CoA + 1,2-diacyl-3-palmitoylglycerol
Activators (+): Phospholipid
Inhibitors (-): DTT (microsomal preparation); HgCl2 (90% at 0.03-0.05 mM, reversible by DTT); 10% v/v acetone, sn-2-monoolein; Tergitol NP-40 (microsomal preparation); Triton X-100 (microsomal preparation)
Localisation: microsome
Source tissue: intestinal mucosa (small intestinal epithelium, decrease of specific activity from proximal to distal small intestine)
Temperature optimum: assay at various temperatures from 24°C to 40°C

Marshall, M.O.; Knudsen, J. Factors influencing the in vitro activity of diacylglycerol acyltransferase from bovine mammary gland and liver towards butyryl-CoA and palmitoyl-CoA (1980), Biochim. Biophys. Acta, 617, 393-397.
Organisms: Bos taurus
Substrates and products: acyl-CoA + 1,2-diacylglycerol -> CoA + triacylglycerol; acyl-CoA + 1,2-dipalmitoylglycerol -> CoA + 3-acyl-1,2-dipalmitoylglycerol (membrane bound 1,2-dipalmitoylglycerol); butyryl-CoA + 1,2-diacylglycerol -> CoA + 1,2-diacyl-3-butyrylglycerol; palmitoyl-CoA + 1,2-diacylglycerol -> CoA + 1,2-diacyl-3-palmitoylglycerol; palmitoyl-CoA + dipalmitoylglycerol -> CoA + tripalmitoylglycerol (membrane-bound dipalmitoylglycerol)
Inhibitors (-): bovine serum albumin (binds palmitoyl-CoA and decreases activity towards palmitoyl-CoA, but not butyryl-CoA); butyryl-CoA
Localisation: microsome
Source tissue: liver; mammary gland

Christiansen, K. Utilization of endogenous diacylglycerol for the synthesis of triacylglycerol, phosphatidylcholine and phosphatidylethanolamine by lipid particles from bakers yeast (Saccharomyces cerevisiae) (1979), Biochim. Biophys. Acta, 574, 448-460.
Organisms: Saccharomyces cerevisiae
Substrates and products: acyl-CoA + 1,2-diacylglycerol -> CoA + triacylglycerol (endogenous 1,2-diacylglycerol)
Specific activity: 0.0018 µmol/min/mg
Localisation: lipid particle
Temperature optimum: 27 °C (assay at)

Bell, R.M.; Miller, Y. A highly sensitive assay for microsomal diacyglycerol acyltransferase activity from isolated fat cells (1976), Anal. Biochem., 71, 436-443.
Organisms: Rattus norvegicus
Natural substrates and products: acyl-CoA + 1,2-diacylglycerol -> CoA + triacylglycerol (last reaction in triacylglycerol synthesis)
Substrates and products: acyl-CoA + 1,2-diacylglycerol -> CoA + triacylglycerol; palmitoyl-CoA + 1,2-diacylglycerol -> CoA + 1,2-diacyl-3-palmitoylglycerol (diacylglycerol diluted in ethanol)
Metals and ions: Mg2+ (2.4fold at 8 mM)
Activators (+): bovine serum albumin (65% activation at 1 mg/ml, microsomal preparation)
Inhibitors (-): EDTA; ethanol (43% inhibition when 0.04 ml are added to reaction mixture); Tween 20 (99% inhibition at 5 mg/ml, 89% inhibition at 1 mg/ml, 49% inhibition at 0.5 mg/ml)
Specific activity: 0.05 µmol/min/mg; 0.05 µmol/min/mg (above)
Localisation: microsome
Source tissue: adipocyte
pH optimum: 8 (microsomal preparation)
Temperature optimum: assay at various temperatures from 24°C to 40°C; 25 °C (assay at)

Kwanyuen, P.; Wilson, R.W. Subunit and amino acid composition of diacylglycerol acyltransferase from germinating soybean cotyledons (1990), Biochim. Biophys. Acta, 1039, 67-72.
Organisms: Glycine max
Localisation: microsome
Source tissue: cotyledon
Subunits: 1 * 40800 + 2 * 28700 + 2 * 24500, complete structure of the native enzyme from soybean contains ten molecules of the pentameric enzyme, SDS-PAGE, amino acid analysis; the native enzyme is presumably composed of 10 identical monomers each consisting of 3 different subunits with a ratio of 1:2:2
Molecular weight: amino acid composition; 24500 Da (1 * 40800 + 2 * 28700 + 2 * 24500, complete structure of the native enzyme from soybean contains ten molecules of the pentameric enzyme, SDS-PAGE, amino acid analysis); 28700 Da (1 * 40800 + 2 * 28700 + 2 * 24500, complete structure of the native enzyme from soybean contains ten molecules of the pentameric enzyme, SDS-PAGE, amino acid analysis); 40800 Da (1 * 40800 + 2 * 28700 + 2 * 24500, complete structure of the native enzyme from soybean contains ten molecules of the pentameric enzyme, SDS-PAGE, amino acid analysis); 1539000 Da (delipidated enzyme, free of phospholipids, gel filtration); 1843000 Da (native enzyme monomer, gel filtration)

Kwanyuen, P.; Wilson, R.W. Isolation and purification of diacylglycerol acyltransferase from germinating soybean dotyledons (1986), Biochim. Biophys. Acta, 877, 238-245.
Organisms: Glycine max
Substrates and products: oleoyl-CoA + 1,2-dioleoyl-sn-glycerol -> CoA + trioleoylglycerol; stearoyl-CoA + 1,2-dioleoyl-sn-glycerol -> CoA + 1,2-dioleoyl-3-stearoylglycerol
Inhibitors (-): cholate; deoxycholate
KM: 0.006 mM for sn-1,2-diolein (with stearoyl-CoA); 0.113 mM for sn-1,2-diolein (with oleoyl-CoA)
Specific activity: microsomal preparations with detergents; 0.00292 µmol/min/mg (after KCl wash)
Localisation: microsome
Source tissue: cotyledon
Storage: -20°C, 3 months
Purification: homogeneity

Weselake, R.J.; Taylor, D.C.; Pomeroy, D.C.; Lawson, S.L.; Underhill, E.W. Properties of diacylglycerol acyltransferase from microspore-derived embryos of Brassica napus (1991), Phytochemistry, 30, 3533-3538.
Organisms: Brassica napus
Substrates and products: acyl-CoA + 1,2-diacylglycerol -> CoA + triacylglycerol; erucoyl-CoA + 1,2-dioleoyl-sn-glycerol -> CoA + 3-erucoyl-1,2-dioleoyl-sn-glycerol; oleoyl-CoA + 1,2-dioleoyl-sn-glycerol -> CoA + trioleoylglycerol
Inhibitors (-): 2-Bromooctanoate (50% inhibition at 1.5 mM); cetyltrimethylammonium bromide; CHAPS; deoxycholate; n-octyl-beta-D-glucopyranoside (weak); sodiumdodecyl sulfate; Triton X-100 (microsomal preparation); Tween 20
Localisation: microsome
Source tissue: embryo (microspore-derived)
Temperature optimum: 30-40 °C
Temperature range: 20-50 °C (about 70% of maximal activity at 20°C, about half-maximal activity at 50°C)
Thermal stability: 40 °C (stable below); 45 °C (t1/2: 10 min)

Akao, T.; Kusaka, T. Solubilization of diglyceride acyltransferase from the membrane of Mycobacterium smegmatis (1976), J. Biochem., 80, 723-728.
Organisms: Mycolicibacterium smegmatis
Substrates and products: 1,2-diolein + palmitoyl-CoA -> 1,2-dioleoyl-3-palmitoyl-sn-glycerol + CoA; acyl-CoA + 1,2-diacylglycerol -> CoA + triacylglycerol; palmitoyl-CoA + 1,2-diacylglycerol -> CoA + 1,2-diacyl-3-palmitoylglycerol; palmitoyl-CoA + 1,2-dioleoyl-sn-glycerol -> CoA + 1,2-dioleoyl-3-palmitoylglycerol; palmitoyl-CoA + 1,2-dipalmitin -> CoA + tripalmitin; palmitoyl-CoA + 1,2-distearin -> CoA + 3-palmitoyl-1,2-distearoylglycerol; palmitoyl-CoA + 1,3-diolein -> CoA + 1,3-dioleoyl-2-palmitoylglycerol; palmitoyl-CoA + 1,3-dipalmitin -> CoA + tripalmitin; palmitoyl-CoA + 1-monoolein -> CoA + ?; palmitoyl-CoA + 1-monopalmitin -> CoA + ?; palmitoyl-CoA + 1-monostearin -> CoA + ?
Inhibitors (-): 5,5'-dithio-bis(2-nitrobenzoic acid) (i.e. DTNB, complete inhibition, DTT protects); cholate; deoxycholate; diethyl-p-nitrophenylphosphate, diisopropyl fluorophosphate; N-ethylmaleimide (inhibits solubilized enzyme, but not membrane-bound enzyme); p-chloromercuribenzene sulfonate (complete inhibition, DTT protects); p-chloromercuribenzoate (complete inhibition, DTT protects); sodiumdodecyl sulfate; Triton WR1339; Triton X-100; Tween 20
KM: 0.006 mM for palmitoyl-CoA; 0.014 mM for 1,2-diolein
Localisation: membrane (firmly bound)
pH optimum: 8-9
Stability: antichaotropic salts stabilize solubilized enzyme; asolectin, GSH, DTT do not stabilize; phosphate buffer, high concentration, stabilizes
Storage: 0°C, inactivation after 4 days in Tris-HCl buffer; 0°C, more than 50% of activity retained after 4 days in 0.25 M phosphate buffer
Organic solvents: Acetone (aqueous, stable to)
Purification: solubilized by aqueous acetone

Ichihara, K.; Noda, M. Some properties of diacylglycerol acyltransferase in a pariculate fraction from maturing safflower seeds (1982), Phytochemistry, 21, 1895-1901.
Organisms: Carthamus tinctorius
Substrates and products: acyl-CoA + 1,2-diacylglycerol -> CoA + triacylglycerol; acyl-CoA + 1,2-didecanoylglycerol -> CoA + 3-acyl-1,2-didecanoylglycerol; acyl-CoA + 1,2-dihexanoylglycerol -> CoA + 3-acyl-1,2-dihexanoylglycerol; acyl-CoA + 1,2-dilauroylglycerol -> CoA + 3-acyl-1,2-dilauroylglycerol; acyl-CoA + 1,2-dimyristoylglycerol -> CoA + 3-acyl-1,2-dimyristoylglycerol; acyl-CoA + 1,2-dioctanoylglycerol -> CoA + 3-acyl-1,2-dioctanoylglycerol; acyl-CoA + 1,2-dioleoylglycerol -> CoA + 3-acyl-1,2-dioleoylglycerol; acyl-CoA + 1,3-dioleoylglycerol -> CoA + 2-acyl-1,3-dioleoylglycerol (no acceptor); acyl-CoA + 2,3-dioleoyl-sn-glycerol -> CoA + 1-acyl-2,3-dioleoyl-sn-glycerol; acyl-CoA + 2-oleoylglycerol -> CoA + 3-acyl-2-oleoylglyerol; acyl-CoA + rac-1,2-diacetylglycerol -> CoA + 3-acyl-rac-1,2-diacetylglycerol (no acceptor); acyl-CoA + rac-1,2-dibutyrylglycerol -> CoA + 3-acyl-rac-1,2-dibutyrylglycerol (no acceptor); acyl-CoA + rac-1,2-dioleoylglycerol -> CoA + 3-acyl-rac-1,2-dioleoylglycerol; oleoyl-CoA + 1,2-diacylglycerol -> CoA + 1,2-diacyl-3-oleoylglycerol
Localisation: microsome
Source tissue: seed (maturating)
Temperature optimum: assay at various temperatures from 24°C to 40°C

Husaka, K.; Schiele, U.; Numa, S. Diacylglycerol acyltransferase from rat liver microsomes. Separation and acyl-donor specificity (1977), Eur. J. Biochem., 76, 113-118.
Organisms: Rattus norvegicus
Substrates and products: acyl-CoA + 1,2-diacylglycerol -> CoA + triacylglycerol; arachidonoyl-CoA + 1,2-diacylglycerol -> CoA + 3-arachidonoyl-1,2-diacylglycerol; linoleoyl-CoA + 1,2-diacylglycerol -> CoA + 1,2-diacyl-3-linoleoylglycerol; myristoyl-CoA + 1,2-diacylglycerol -> CoA + 1,2-diacyl-3-myristoylglycerol; oleoyl-CoA + 1,2-diacylglycerol -> CoA + 1,2-diacyl-3-oleoylglycerol; palmitoyl-CoA + 1,2-diacylglycerol -> CoA + 1,2-diacyl-3-palmitoylglycerol; stearoyl-CoA + 1,2-diacylglycerol -> CoA + 1,2-diacyl-3-stearoylglycerol (weak donor)
Activators (+): DTT (activation, microsomal preparation)
Inhibitors (-): 5,5'-dithio-bis(2-nitrobenzoic acid) (11% inhibition at 1 mM); iodoacetamide (15% inhibition at 1 mM, DTT protects)
Localisation: microsome
Source tissue: liver
Temperature optimum: assay at various temperatures from 24°C to 40°C
Thermal stability: 37 °C (t1/2: 8 min)
Purification: partial, with 1-acylglycerolphosphorylcholine acyltransferase

Andersson, M.; Wettesten, M.; Boren, J.; Magnusson, A.; Sjoberg, A.; Rustaeus, S.; Olofsson, S.O. Purification of diacylglycerol:acyltransferase from rat liver to near homogeneity (1994), J. Lipid Res., 35, 535-545.
Organisms: Rattus norvegicus, Rattus norvegicus Sprague-Dawley
Specific activity: 0.83 µmol/min/mg [Rattus norvegicus]
Localisation: microsome [Rattus norvegicus]
Source tissue: intestinal mucosa [Rattus norvegicus]
Molecular weight: 60000 Da (SDS-PAGE) [Rattus norvegicus]
Purification: near homogeneity [Rattus norvegicus]

Bouvier-Nave, P.; Benveniste, P.; Noiriel, A.; Schaller, H. Expression in yeast of an acyl-CoA:diacylglycerol acyltransferase cDNA from Caenorhabditis elegans (2000), Biochem. Soc. Trans., 28, 692-695.
Organisms: Arabidopsis thaliana, Caenorhabditis elegans, Nicotiana tabacum
Substrates and products: acyl-CoA + 1,2-diacylglycerol -> CoA + triacylglycerol [Nicotiana tabacum, Arabidopsis thaliana, Caenorhabditis elegans]; oleoyl-CoA + 1,2-dioleoyl-sn-glycerol -> CoA + trioleoylglycerol [Nicotiana tabacum, Arabidopsis thaliana, Caenorhabditis elegans]
Localisation: microsome [Nicotiana tabacum, Arabidopsis thaliana, Caenorhabditis elegans]

Cases, S.; Smith, S.J.; Zheng, Y.W.; Myers, H.M.; Lear, S.R.; Sande, E.; Novak, S.; Collins, C.; Welch, C.B.; Lusis, A.J.; Erickson, S.K.; Farese, R.V., Jr. Identification of a gene encoding an acyl CoA:diacylglycerol acyltransferase, a key enzyme in triacylglycerol synthesis (1998), Proc. Natl. Acad. Sci. USA, 95, 13018-13023.
Organisms: Homo sapiens, Mus musculus
Substrates and products: acyl-CoA + 1,2-diacylglycerol -> CoA + triacylglycerol [Homo sapiens]; acyl-CoA + 1,2-diacylglycerol -> CoA + triacylglycerol (acceptors: overview) [Mus musculus]; oleoyl-CoA + 1,2-diacylglycerol -> CoA + 1,2-diacyl-3-oleoylglycerol [Mus musculus]
Molecular weight: 47000 Da (SDS-PAGE) [Mus musculus]

Cases, S.; Stone, S.J.; Zhou, P.; Yen, E.; Tow, B.; Lardizabal, K.D.; Voelker, T.; Farese, R.V., Jr. Cloning of DGAT2, a second mammalian diacylglycerol acyltransferase, and related family members (2001), J. Biol. Chem., 276, 38870-38876.
Organisms: Homo sapiens, Mus musculus
Substrates and products: acyl-CoA + 1,2-diacylglycerol -> CoA + triacylglycerol [Homo sapiens, Mus musculus]; arachidonoyl-CoA + 1,2-diacylglycerol -> CoA + 3-arachidonoyl-1,2-diacylglycerol [Mus musculus]; linoleoyl-CoA + 1,2-diacylglycerol -> CoA + 1,2-diacyl-3-linoleoylglycerol [Homo sapiens, Mus musculus]; oleoyl-CoA + 1,2-diacylglycerol -> CoA + 1,2-diacyl-3-oleoylglycerol [Mus musculus]
Inhibitors (-): MgCl2 [Homo sapiens]; MgCl2 (100 mM) [Mus musculus]
Specific activity: 0.169-0.354 µmol/min/mg [Mus musculus]
Source tissue: adipocyte [Homo sapiens, Mus musculus]; brain [Mus musculus]; heart [Mus musculus]; leukocyte [Homo sapiens]; liver [Homo sapiens, Mus musculus]; mammary gland [Homo sapiens]; muscle [Mus musculus]; peripheral blood [Homo sapiens]; testis [Homo sapiens]
Molecular weight: 44500 Da (SDS-PAGE) [Mus musculus]
Cloning: DGAT2 [Mus musculus]

Cheng, D.; Meegalla, R.L.; He, B.; Cromley, D.A.; Billheimer, J.T.; Young, P.R. Human acyl-CoA:diacylglycerol acyltransferase is a tetrameric protein (2001), Biochem. J., 359, 707-714.
Organisms: Homo sapiens
Natural substrates and products: acyl-CoA + 1,2-diacylglycerol -> CoA + triacylglycerol (last step of triacylglycerol synthesis)
Substrates and products: acyl-CoA + 1,2-diacylglycerol -> CoA + triacylglycerol
Specific activity: 0.0035-0.0134 µmol/min/mg (transfected cells)
Source tissue: adipocyte
Subunits: tetramer (4 * 50000, SDS-PAGE)
Molecular weight: 50000 Da (4 * 50000, SDS-PAGE); 150000 Da (gel filtration)
Cloning: DGATsv, splice variant, deletion of 101 residues from the C-terminus, enzymatically inactive

Enzyme: EC 2.3.1.20: diacylglycerol O-acyltransferase.
Class: Transferases > Acyltransferases > Transferring groups other than aminoacyl groups
Synonyms: 1,2-diacylglycerol acyltransferase, acyl CoA:1,2-diacylglycerol acyltransferase, acyl CoA:diacylglycerol acyltransferase, acyl CoA:diacylglycerol acyltransferase 1, acyl CoA:diacylglycerol acyltransferase-2, acyl coenzyme A:diacylglycerol acyltransferase, acyl coenzyme A:diacylglycerol acyltransferase 1, acyl coenzyme A:diacylglycerol acyltransferase 2, acyl-CoA: diacylglycerol acyltransferase, acyl-CoA:1,2-dioleoyl-sn-glycerol acyltransferase, acyl-CoA:diacylglycerol acyltransferase, acyl-CoA:diacylglycerol acyltransferase 1, acyl-CoA:diacylglycerol acyltransferase 2, acyl-CoA:diacylglycerol acyltransferase-2, acyltransferase, diacylglycerol, AtfA, BjDGAT1, BjDGAT2, DAG acyltransferase, DAGAT, DC3, DGA1, Dga1p, DGA2, DGAT, DGAT type 2, DGAT-1, DGAT1, DGAT1A, DGAT2, DGAT2A, DGAT2b, DGAT3, DGTT, diacylglycerol acyltransferase, diacylglycerol acyltransferase 1, diacylglycerol acyltransferase 2, diacylglycerol acyltransferase 3, diacylglycerol acyltransferase type 1, diacylglycerol acyltransferase type 2, diacylglycerol acyltransferase-1, diacylglycerol acyltransferase-2, diacylglycerol acyltransferase2, diacylglycerol O-acyltransferase type-1, diacylglycerol O-acyltransferase-1, diglyceride acyltransferase, diglyceride O-acyltransferase, EC 2.3.1.124, FBPA, Gat1, Ma2, MFAT, MGAT, monoacylglycerol acyltransferase, More, multifunctional O-acyltransferase, palmitoyl-CoA-sn-1,2-diacylglycerol acyltransferase, PDAT, Rv3088 (TGS4), Rv3130c (TGS1), Rv3234c (TGS3), Rv3734 (TGS2), SAV7256, SCO0958, TAG synthase, TmDGAT1, triacylglycerol:acyl-CoA:diacylglycerol acyltransferase, type 1 acyl-CoA: diacylglycerol acyltransferase, type 1 acyl-CoA:diacylglycerol acyltransferase, type 1 diacylglycerol acyltransferase, type 2 acyl-CoA:diacylglycerol acyltransferase, type 2 DGAT, type 2 diacylglycerol acyltransferase, type II diacylglycerol acyltransferase, type-2 diacylglycerol acyltransferase, unspecific bifunctional wax ester synthase/acyl coenzyme A:diacylglycerol acyltransferase, wax ester synthase/acyl-CoA:diacylglycerol acyltransferase, wax ester synthase/acyl-coenzyme A:diacylglycerol acyltransferase WSD1, Wdh3563-1, Wdh3563-2, Wdh3563-3, Wdh3563-4, Wdh3563-7, WS/DGAT, YALI0D07986g, YALI0E32769g
KEGG pathways: Glycerolipid metabolism
MetaCyc pathways: diacylglycerol and triacylglycerol biosynthesis; monoacylglycerol metabolism (yeast)
Martin 1983, Protein: spinach
Coleman 1976, Protein: female Charles River CD
Marshall 1979, Protein: cow [Bos taurus]
Cao 1986, Protein: var. Dwarf Essex, rapeseed, var. Tower, canola [Brassica napus]; maize, Mo17 [Zea mays, Zea mays Mo17]
Rodriguez 1992, Protein: Sprague-Dawley [Rattus norvegicus, Rattus norvegicus Sprague-Dawley]
Parthasarathy 1981, Protein: Sprague-Dawley [Rattus norvegicus, Rattus norvegicus Sprague-Dawley]
Marshall 1980, Protein: cow
Bell 1976, Protein: female Charles River CD
Kwanyuen 1990, Protein: soy bean, Merr. cv. Dare
Kwanyuen 1986, Protein: soy bean, Merr. cv. Dare
Weselake 1991, Protein: cv. Reston
Ichihara 1982, Protein: safflower
Andersson 1994, Protein: Sprague-Dawley [Rattus norvegicus, Rattus norvegicus Sprague-Dawley]
Cases 1998, Protein: Dgat1 (Q9Z2A7) [Mus musculus]
Cases 2001, Protein: DGAT2 (Q96PD7) [Homo sapiens]; Dgat2 (Q9DCV3) [Mus musculus]